Hierarchy: Enzymes (part 15 of 31)
KEGG BRITE hierarchy ko01000

[2. Transferases]
      K21219 thiDN; hydroxymethylpyrimidine kinase / phosphomethylpyrimidine kinase / thiamine-phosphate diphosphorylase [EC:2.7.1.49 2.7.4.7 2.5.1.3]
      K21220 thiN; thiamine-phosphate diphosphorylase [EC:2.5.1.3]
    2.5.1.5 galactose-6-sulfurylase
    2.5.1.6 methionine adenosyltransferase
      K00789 metK, MAT; S-adenosylmethionine synthetase [EC:2.5.1.6]
    2.5.1.7 UDP-N-acetylglucosamine 1-carboxyvinyltransferase
      K00790 murA; UDP-N-acetylglucosamine 1-carboxyvinyltransferase [EC:2.5.1.7]
    2.5.1.9 riboflavin synthase
      K00793 ribE, RIB5; riboflavin synthase [EC:2.5.1.9]
    2.5.1.10 (2E,6E)-farnesyl diphosphate synthase
      K00787 FDPS; farnesyl diphosphate synthase [EC:2.5.1.1 2.5.1.10]
      K00795 ispA; farnesyl diphosphate synthase [EC:2.5.1.1 2.5.1.10]
      K00804 GGPS1; geranylgeranyl diphosphate synthase, type III [EC:2.5.1.1 2.5.1.10 2.5.1.29]
      K13787 idsA; geranylgeranyl diphosphate synthase, type I [EC:2.5.1.1 2.5.1.10 2.5.1.29]
      K13789 GGPS; geranylgeranyl diphosphate synthase, type II [EC:2.5.1.1 2.5.1.10 2.5.1.29]
    2.5.1.15 dihydropteroate synthase
      K00796 folP; dihydropteroate synthase [EC:2.5.1.15]
      K13939 FOL1; dihydroneopterin aldolase / 2-amino-4-hydroxy-6-hydroxymethyldihydropteridine diphosphokinase / dihydropteroate synthase [EC:4.1.2.25 2.7.6.3 2.5.1.15]
      K13941 folKP; 2-amino-4-hydroxy-6-hydroxymethyldihydropteridine diphosphokinase / dihydropteroate synthase [EC:2.7.6.3 2.5.1.15]
      K18824 sul2; dihydropteroate synthase type 2 [EC:2.5.1.15]
      K18825 sul3; dihydropteroate synthase type 3 [EC:2.5.1.15]
      K18974 sul1; dihydropteroate synthase type 1 [EC:2.5.1.15]
      K24102 folCP; dihydrofolate synthase / dihydropteroate synthase [EC:6.3.2.12 2.5.1.15]
    2.5.1.16 spermidine synthase
      K00797 speE, SRM, SPE3; spermidine synthase [EC:2.5.1.16]
      K24034 SPE3-LYS9; spermidine synthase / saccharopine dehydrogenase (NADP+, L-glutamate-forming) [EC:2.5.1.16 1.5.1.10]
    2.5.1.17 corrinoid adenosyltransferase
      K00798 MMAB, pduO; cob(I)alamin adenosyltransferase [EC:2.5.1.17]
      K19221 cobA, btuR; cob(I)alamin adenosyltransferase [EC:2.5.1.17]
    2.5.1.18 glutathione transferase
      K00799 GST, gst; glutathione S-transferase [EC:2.5.1.18]
      K04097 HPGDS; prostaglandin-H2 D-isomerase / glutathione transferase [EC:5.3.99.2 2.5.1.18]
      K13299 GSTK1; glutathione S-transferase kappa 1 [EC:2.5.1.18]
      K21253 fosA; glutathione S-transferase fosA [EC:2.5.1.18]
      K21264 fosA2; glutathione S-transferase fosA2 [EC:2.5.1.18]
      K21265 fosA5; glutathione S-transferase fosA5 [EC:2.5.1.18]
      K21888 DHAR; glutathione dehydrogenase/transferase [EC:1.8.5.1 2.5.1.18]
      K23790 GSTP; glutathione S-transferase P [EC:2.5.1.18]
      K25210 LANCL1; glutathione transferase [EC:2.5.1.18]
      K29001 GTO; glutathione dehydrogenase/transferase [EC:1.8.5.1 2.5.1.18]
    2.5.1.19 3-phosphoshikimate 1-carboxyvinyltransferase
      K00800 aroA; 3-phosphoshikimate 1-carboxyvinyltransferase [EC:2.5.1.19]
      K13830 ARO1; pentafunctional AROM polypeptide [EC:4.2.3.4 4.2.1.10 1.1.1.25 2.7.1.71 2.5.1.19]
      K24018 K24018; cyclohexadieny/prephenate dehydrogenase / 3-phosphoshikimate 1-carboxyvinyltransferase [EC:1.3.1.43 1.3.1.12 2.5.1.19]
    2.5.1.20 rubber cis-polyprenylcistransferase
    2.5.1.21 squalene synthase
      K00801 FDFT1; farnesyl-diphosphate farnesyltransferase [EC:2.5.1.21]
    2.5.1.22 spermine synthase
      K00802 SMS; spermine synthase [EC:2.5.1.22]
    2.5.1.23 sym-norspermidine synthase
    2.5.1.24 discadenine synthase
    2.5.1.25 tRNA-uridine aminocarboxypropyltransferase
      K05812 DTWD2, tapT; tRNA-uridine aminocarboxypropyltransferase [EC:2.5.1.25]
      K25070 DTWD1; tRNA-uridine aminocarboxypropyltransferase [EC:2.5.1.25]
    2.5.1.26 alkylglycerone-phosphate synthase
      K00803 AGPS, agpS; alkyldihydroxyacetonephosphate synthase [EC:2.5.1.26]
    2.5.1.27 adenylate dimethylallyltransferase (AMP-dependent)
      K10760 IPT; adenylate dimethylallyltransferase (cytokinin synthase) [EC:2.5.1.27 2.5.1.112]
      K22871 tzs; adenylate dimethylallyltransferase [EC:2.5.1.27]
    2.5.1.28 dimethylallylcistransferase
      K18114 NDPS1; dimethylallylcistransferase [EC:2.5.1.28]
    2.5.1.29 geranylgeranyl diphosphate synthase
      K00804 GGPS1; geranylgeranyl diphosphate synthase, type III [EC:2.5.1.1 2.5.1.10 2.5.1.29]
      K13787 idsA; geranylgeranyl diphosphate synthase, type I [EC:2.5.1.1 2.5.1.10 2.5.1.29]
      K13789 GGPS; geranylgeranyl diphosphate synthase, type II [EC:2.5.1.1 2.5.1.10 2.5.1.29]
    2.5.1.30 heptaprenyl diphosphate synthase
      K00805 hepS; heptaprenyl diphosphate synthase component 1 [EC:2.5.1.30]
      K24873 hepT; heptaprenyl diphosphate synthase component 2 [EC:2.5.1.30]
    2.5.1.31 ditrans,polycis-undecaprenyl-diphosphate synthase [(2E,6E)-farnesyl-diphosphate specific]
      K00806 uppS; undecaprenyl diphosphate synthase [EC:2.5.1.31]
    2.5.1.32 15-cis-phytoene synthase
      K02291 crtB; 15-cis-phytoene synthase [EC:2.5.1.32]
      K17841 AL2; 15-cis-phytoene synthase / lycopene beta-cyclase [EC:2.5.1.32 5.5.1.19]
    2.5.1.34 4-dimethylallyltryptophan synthase
      K14130 FGAPT2; tryptophan 4-dimethylallyltransferase [EC:2.5.1.34]
    2.5.1.35 aspulvinone dimethylallyltransferase
    2.5.1.36 trihydroxypterocarpan dimethylallyltransferase
    2.5.1.38 isonocardicin synthase
      K19104 nat; isonocardicin synthase [EC:2.5.1.38]
    2.5.1.39 4-hydroxybenzoate polyprenyltransferase
      K03179 ubiA; 4-hydroxybenzoate polyprenyltransferase [EC:2.5.1.39]
      K06125 COQ2; 4-hydroxybenzoate polyprenyltransferase [EC:2.5.1.39]
    2.5.1.41 phosphoglycerol geranylgeranyltransferase
      K17104 E2.5.1.41; phosphoglycerol geranylgeranyltransferase [EC:2.5.1.41]
    2.5.1.42 geranylgeranylglycerol-phosphate geranylgeranyltransferase
      K17105 E2.5.1.42; geranylgeranylglycerol-phosphate geranylgeranyltransferase [EC:2.5.1.42]
    2.5.1.43 nicotianamine synthase
      K05953 NAS; nicotianamine synthase [EC:2.5.1.43]
    2.5.1.44 homospermidine synthase
      K00808 hss; homospermidine synthase [EC:2.5.1.44]
    2.5.1.45 homospermidine synthase (spermidine-specific)
      K21300 HSS1; homospermidine synthase (spermidine-specific) [EC:2.5.1.45]
    2.5.1.46 deoxyhypusine synthase
      K00809 DHPS, dys; deoxyhypusine synthase [EC:2.5.1.46]
    2.5.1.47 cysteine synthase
      K01738 cysK; cysteine synthase [EC:2.5.1.47]
      K10150 cysO; cysteine synthase / O-phosphoserine sulfhydrylase / cystathionine beta-synthase [EC:2.5.1.47 2.5.1.65 4.2.1.22]
      K13034 ATCYSC1; L-3-cyanoalanine synthase/ cysteine synthase [EC:2.5.1.47 4.4.1.9]
      K17069 MET17; O-acetylhomoserine/O-acetylserine sulfhydrylase [EC:2.5.1.49 2.5.1.47]
      K19725 dcsD; O-ureido-L-serine/cysteine synthase [EC:2.6.99.3 2.5.1.47]
    2.5.1.48 cystathionine gamma-synthase
      K01739 metB; cystathionine gamma-synthase [EC:2.5.1.48]
    2.5.1.49 O-acetylhomoserine aminocarboxypropyltransferase
      K01740 metY; O-acetylhomoserine (thiol)-lyase [EC:2.5.1.49]
      K17069 MET17; O-acetylhomoserine/O-acetylserine sulfhydrylase [EC:2.5.1.49 2.5.1.47]
    2.5.1.50 zeatin 9-aminocarboxyethyltransferase
    2.5.1.51 beta-pyrazolylalanine synthase
    2.5.1.52 L-mimosine synthase
    2.5.1.53 uracilylalanine synthase
    2.5.1.54 3-deoxy-7-phosphoheptulonate synthase
      K01626 E2.5.1.54, aroF, aroG, aroH; 3-deoxy-7-phosphoheptulonate synthase [EC:2.5.1.54]
      K03856 AROA2, aroA; 3-deoxy-7-phosphoheptulonate synthase [EC:2.5.1.54]
      K13853 aroG, aroA; 3-deoxy-7-phosphoheptulonate synthase / chorismate mutase [EC:2.5.1.54 5.4.99.5]
    2.5.1.55 3-deoxy-8-phosphooctulonate synthase
      K01627 kdsA; 2-dehydro-3-deoxyphosphooctonate aldolase (KDO 8-P synthase) [EC:2.5.1.55]
    2.5.1.56 N-acetylneuraminate synthase
      K01654 neuB, nnaB; N-acetylneuraminate synthase [EC:2.5.1.56]
      K05304 NANS, SAS; sialic acid synthase [EC:2.5.1.56 2.5.1.57 2.5.1.132]
    2.5.1.57 N-acylneuraminate-9-phosphate synthase
      K05304 NANS, SAS; sialic acid synthase [EC:2.5.1.56 2.5.1.57 2.5.1.132]
    2.5.1.58 protein farnesyltransferase
      K05954 FNTB; protein farnesyltransferase subunit beta [EC:2.5.1.58]
      K05955 FNTA; protein farnesyltransferase/geranylgeranyltransferase type-1 subunit alpha [EC:2.5.1.58 2.5.1.59]
    2.5.1.59 protein geranylgeranyltransferase type I
      K05955 FNTA; protein farnesyltransferase/geranylgeranyltransferase type-1 subunit alpha [EC:2.5.1.58 2.5.1.59]
      K11713 PGTB1; geranylgeranyl transferase type-1 subunit beta [EC:2.5.1.59]
    2.5.1.60 protein geranylgeranyltransferase type II
      K05956 RABGGTB; geranylgeranyl transferase type-2 subunit beta [EC:2.5.1.60]
      K14050 RABGGTA; geranylgeranyl transferase type-2 subunit alpha [EC:2.5.1.60]
    2.5.1.61 hydroxymethylbilane synthase
      K01749 hemC, HMBS; hydroxymethylbilane synthase [EC:2.5.1.61]
    2.5.1.62 chlorophyll synthase
      K04040 chlG, bchG; chlorophyll/bacteriochlorophyll a synthase [EC:2.5.1.62 2.5.1.133]
    2.5.1.63 adenosyl-fluoride synthase
      K09134 flA; adenosyl-fluoride synthase [EC:2.5.1.63]
    2.5.1.65 O-phosphoserine sulfhydrylase
      K10150 cysO; cysteine synthase / O-phosphoserine sulfhydrylase / cystathionine beta-synthase [EC:2.5.1.47 2.5.1.65 4.2.1.22]
    2.5.1.66 N2-(2-carboxyethyl)arginine synthase
      K12673 ceaS; N2-(2-carboxyethyl)arginine synthase [EC:2.5.1.66]
    2.5.1.67 chrysanthemyl diphosphate synthase
      K29095 CDS, FDS-5; chrysanthemyl/lavandulyl diphosphate synthase / chrysanthemol synthase [EC:2.5.1.67 2.5.1.69 3.1.7.-]
    2.5.1.68 (2Z,6E)-farnesyl diphosphate synthase
      K12503 uppS; short-chain Z-isoprenyl diphosphate synthase [EC:2.5.1.68]
    2.5.1.69 lavandulyl diphosphate synthase
      K29095 CDS, FDS-5; chrysanthemyl/lavandulyl diphosphate synthase / chrysanthemol synthase [EC:2.5.1.67 2.5.1.69 3.1.7.-]
    2.5.1.70 naringenin 8-dimethylallyltransferase
      K28823 N8DT; naringenin 8-dimethylallyltransferase [EC:2.5.1.70]
    2.5.1.71 leachianone-G 2''-dimethylallyltransferase
    2.5.1.72 quinolinate synthase
      K03517 nadA; quinolinate synthase [EC:2.5.1.72]
    2.5.1.73 O-phospho-L-seryl-tRNA:Cys-tRNA synthase
      K06868 sepcysS; Sep-tRNA:Cys-tRNA synthetase [EC:2.5.1.73]
    2.5.1.74 1,4-dihydroxy-2-naphthoate polyprenyltransferase
      K02548 menA; 1,4-dihydroxy-2-naphthoate polyprenyltransferase [EC:2.5.1.74]
    2.5.1.75 tRNA dimethylallyltransferase
      K00791 miaA, TRIT1; tRNA dimethylallyltransferase [EC:2.5.1.75]
    2.5.1.76 cysteate synthase
      K15527 K15527; cysteate synthase [EC:2.5.1.76]
    2.5.1.78 6,7-dimethyl-8-ribityllumazine synthase
      K00794 ribH, RIB4; 6,7-dimethyl-8-ribityllumazine synthase [EC:2.5.1.78]
    2.5.1.79 thermospermine synthase
      K18787 ACL5; thermospermine synthase [EC:2.5.1.79]
    2.5.1.80 7-dimethylallyltryptophan synthase
      K14131 7-DMATS; tryptophan 7-dimethylallyltransferase [EC:2.5.1.80]
    2.5.1.81 geranylfarnesyl diphosphate synthase
      K28131 fgs; geranylfarnesyl diphosphate synthase [EC:2.5.1.81]
    2.5.1.82 hexaprenyl diphosphate synthase [geranylgeranyl-diphosphate specific]
      K05355 hexPS, COQ1; hexaprenyl diphosphate synthase [EC:2.5.1.82 2.5.1.83]
      K21268 gdS-2; hexaprenyl diphosphate synthase [EC:2.5.1.82]
    2.5.1.83 hexaprenyl diphosphate synthase [(2E,6E)-farnesyl-diphosphate specific]
      K05355 hexPS, COQ1; hexaprenyl diphosphate synthase [EC:2.5.1.82 2.5.1.83]
      K21274 hexs-a; hexaprenyl diphosphate synthase small subunit [EC:2.5.1.83]
      K21275 hexs-b; hexaprenyl diphosphate synthase large subunit [EC:2.5.1.83]
    2.5.1.84 all-trans-nonaprenyl diphosphate synthase [geranyl-diphosphate specific]
      K05356 SPS, sds; all-trans-nonaprenyl-diphosphate synthase [EC:2.5.1.84 2.5.1.85]
    2.5.1.85 all-trans-nonaprenyl diphosphate synthase [geranylgeranyl-diphosphate specific]
      K05356 SPS, sds; all-trans-nonaprenyl-diphosphate synthase [EC:2.5.1.84 2.5.1.85]
    2.5.1.86 trans,polycis-decaprenyl diphosphate synthase
      K14215 E2.5.1.86; trans,polycis-decaprenyl diphosphate synthase [EC:2.5.1.86]
    2.5.1.87 ditrans,polycis-polyprenyl diphosphate synthase [(2E,6E)-farnesyl diphosphate specific]
      K11778 DHDDS, RER2, SRT1; ditrans,polycis-polyprenyl diphosphate synthase [EC:2.5.1.87]
      K19177 NUS1; dehydrodolichyl diphosphate syntase complex subunit NUS1 [EC:2.5.1.87]
    2.5.1.88 trans,polycis-polyprenyl diphosphate synthase [(2Z,6E)-farnesyl diphosphate specific]
      K21273 E2.5.1.88; trans,polycis-polyprenyl diphosphate synthase [EC:2.5.1.88]
    2.5.1.89 tritrans,polycis-undecaprenyl diphosphate synthase [geranylgeranyl-diphosphate specific]
      K15888 uppS, cpdS; tritrans,polycis-undecaprenyl-diphosphate synthase [geranylgeranyl-diphosphate specific] [EC:2.5.1.89]
    2.5.1.90 all-trans-octaprenyl-diphosphate synthase
      K02523 ispB; octaprenyl-diphosphate synthase [EC:2.5.1.90]
    2.5.1.91 all-trans-decaprenyl-diphosphate synthase
      K12504 PDSS1; decaprenyl-diphosphate synthase subunit 1 [EC:2.5.1.91]
      K12505 PDSS2; decaprenyl-diphosphate synthase subunit 2 [EC:2.5.1.91]
    2.5.1.92 (2Z,6Z)-farnesyl diphosphate synthase
      K15887 ZFPS; (2Z,6Z)-farnesyl diphosphate synthase [EC:2.5.1.92]
    2.5.1.93 4-hydroxybenzoate geranyltransferase
      K13565 LEPGT; 4-hydroxybenzoate geranyltransferase [EC:2.5.1.93]
    2.5.1.94 adenosyl-chloride synthase
      K21153 salL; adenosyl-chloride synthase [EC:2.5.1.94]
    2.5.1.95 xanthan ketal pyruvate transferase
    2.5.1.96 4,4'-diapophytoene synthase
      K10208 crtM; 4,4'-diapophytoene synthase [EC:2.5.1.96]
    2.5.1.97 pseudaminic acid synthase
      K15898 pseI, neuB3; pseudaminic acid synthase [EC:2.5.1.97]
    2.5.1.98 Rhizobium leguminosarum exopolysaccharide glucosyl ketal-pyruvate-transferase
      K21154 pssM; exopolysaccharide glucosyl ketal-pyruvate-transferase [EC:2.5.1.98]
    2.5.1.100 fumigaclavine A dimethylallyltransferase
      K14135 FGAPT1; fumigaclavine A dimethylallyltransferase [EC:2.5.1.100]
    2.5.1.101 N,N'-diacetyllegionaminate synthase
      K18430 legI, neuB2; N,N'-diacetyllegionaminate synthase [EC:2.5.1.101]
    2.5.1.102 geranyl-pyrophosphate---olivetolic acid geranyltransferase
      K27602 PT4; geranyl-pyrophosphate---olivetolic acid geranyltransferase [EC:2.5.1.102]
    2.5.1.103 presqualene diphosphate synthase
      K21151 SSL-1; presqualene diphosphate synthase [EC:2.5.1.103]
      K21678 hpnD; presqualene diphosphate synthase [EC:2.5.1.103]
    2.5.1.104 N1-aminopropylagmatine synthase
    2.5.1.105 7,8-dihydropterin-6-yl-methyl-4-(beta-D-ribofuranosyl)aminobenzene 5'-phosphate synthase
      K06897 K06897; 7,8-dihydropterin-6-yl-methyl-4-(beta-D-ribofuranosyl)aminobenzene 5'-phosphate synthase [EC:2.5.1.105]
    2.5.1.106 tryprostatin B synthase
      K14132 FTMPT1; tryprostatin B synthase [EC:2.5.1.106]
    2.5.1.107 verruculogen prenyltransferase
      K18279 FTMPT3; verruculogen prenyltransferase [EC:2.5.1.107]
    2.5.1.108 2-(3-amino-3-carboxypropyl)histidine synthase
      K07561 DPH1, dph2; 2-(3-amino-3-carboxypropyl)histidine synthase [EC:2.5.1.108]
    2.5.1.109 brevianamide F prenyltransferase (deoxybrevianamide E-forming)
      K21152 notF, brePT; brevianamide F prenyltransferase (deoxybrevianamide E-forming) [EC:2.5.1.109]
    2.5.1.110 12alpha,13alpha-dihydroxyfumitremorgin C prenyltransferase
      K14134 FTMPT2; 12alpha,13alpha-dihydroxyfumitremorgin C prenyltransferase [EC:2.5.1.110]
    2.5.1.111 4-hydroxyphenylpyruvate 3-dimethylallyltransferase
      K12707 novQ, cloQ; 4-hydroxyphenylpyruvate 3-dimethylallyltransferase [EC:2.5.1.111]
    2.5.1.112 adenylate dimethylallyltransferase (ADP/ATP-dependent)
      K10760 IPT; adenylate dimethylallyltransferase (cytokinin synthase) [EC:2.5.1.27 2.5.1.112]
    2.5.1.113 [CysO sulfur-carrier protein]-thiocarboxylate-dependent cysteine synthase
      K21148 cysM; [CysO sulfur-carrier protein]-thiocarboxylate-dependent cysteine synthase [EC:2.5.1.113]
    2.5.1.114 tRNAPhe (4-demethylwyosine37-C7) aminocarboxypropyltransferase
      K07055 TRM12, TYW2; tRNA wybutosine-synthesizing protein 2 [EC:2.5.1.114]
    2.5.1.115 homogentisate phytyltransferase
      K09833 HPT, HGGT, ubiA; homogentisate phytyltransferase / homogentisate geranylgeranyltransferase [EC:2.5.1.115 2.5.1.116]
    2.5.1.116 homogentisate geranylgeranyltransferase
      K09833 HPT, HGGT, ubiA; homogentisate phytyltransferase / homogentisate geranylgeranyltransferase [EC:2.5.1.115 2.5.1.116]
    2.5.1.117 homogentisate solanesyltransferase
      K12501 HST; homogentisate solanesyltransferase [EC:2.5.1.117]
    2.5.1.118 beta-(isoxazolin-5-on-2-yl)-L-alanine synthase
    2.5.1.119 beta-(isoxazolin-5-on-4-yl)-L-alanine synthase
    2.5.1.120 aminodeoxyfutalosine synthase
      K18285 mqnE; aminodeoxyfutalosine synthase [EC:2.5.1.120]
    2.5.1.121 5,10-dihydrophenazine-1-carboxylate 9-dimethylallyltransferase
      K21338 ppzP; 5,10-dihydrophenazine-1-carboxylate 9-dimethylallyltransferase [EC:2.5.1.121]
    2.5.1.122 4-O-dimethylallyl-L-tyrosine synthase
      K21339 SIRD; 4-O-dimethylallyl-L-tyrosine synthase [EC:2.5.1.122]
    2.5.1.123 flaviolin linalyltransferase
      K21340 fnq26; flaviolin linalyltransferase [EC:2.5.1.123]
    2.5.1.124 6-linalyl-2-O,3-dimethylflaviolin synthase
      K21341 fur7; 6-linalyl-2-O,3-dimethylflaviolin/7-geranyloxy-5-hydroxy-2-methoxy-3-methylnaphthalene-1,4-dione synthase [EC:2.5.1.124 2.5.1.125]
    2.5.1.125 7-geranyloxy-5-hydroxy-2-methoxy-3-methylnaphthalene-1,4-dione synthase
      K21341 fur7; 6-linalyl-2-O,3-dimethylflaviolin/7-geranyloxy-5-hydroxy-2-methoxy-3-methylnaphthalene-1,4-dione synthase [EC:2.5.1.124 2.5.1.125]
    2.5.1.126 norspermine synthase
    2.5.1.127 caldopentamine synthase
    2.5.1.128 N4-bis(aminopropyl)spermidine synthase
      K07057 bpsA; N4-bis(aminopropyl)spermidine synthase [EC:2.5.1.128]
    2.5.1.129 flavin prenyltransferase
      K03186 ubiX, bsdB, PAD1; flavin prenyltransferase [EC:2.5.1.129]
    2.5.1.130 2-carboxy-1,4-naphthoquinone phytyltransferase
      K23094 ABC4, menA; 2-carboxy-1,4-naphthoquinone phytyltransferase [EC:2.5.1.130]
    2.5.1.131 (4-{4-[2-(gamma-L-glutamylamino)ethyl]phenoxymethyl}furan-2-yl)methanamine synthase
      K07072 mfnF; (4-(4-[2-(gamma-L-glutamylamino)ethyl]phenoxymethyl)furan-2-yl)methanamine synthase [EC:2.5.1.131]
    2.5.1.132 3-deoxy-D-glycero-D-galacto-nonulopyranosonate 9-phosphate synthase
      K05304 NANS, SAS; sialic acid synthase [EC:2.5.1.56 2.5.1.57 2.5.1.132]
      K21279 E2.5.1.132; 3-deoxy-D-glycero-D-galacto-nononate 9-phosphate synthase [EC:2.5.1.132]
    2.5.1.133 bacteriochlorophyll a synthase
      K04040 chlG, bchG; chlorophyll/bacteriochlorophyll a synthase [EC:2.5.1.62 2.5.1.133]
    2.5.1.134 cystathionine beta-synthase (O-acetyl-L-serine)
      K17216 mccA; cystathionine beta-synthase (O-acetyl-L-serine) [EC:2.5.1.134]
    2.5.1.135 validamine 7-phosphate valienyltransferase
      K20436 valL, salC; validamine 7-phosphate valienyltransferase [EC:2.5.1.135]
    2.5.1.136 2-acylphloroglucinol 4-prenyltransferase
      K21590 PT1L; 2-acylphloroglucinol 4-prenyltransferase [EC:2.5.1.136]
    2.5.1.137 2-acyl-4-prenylphloroglucinol 6-prenyltransferase
      K21605 PT2; 2-acyl-4-prenylphloroglucinol 6-prenyltransferase [EC:2.5.1.137]
    2.5.1.138 coumarin 8-geranyltransferase
      K21587 ClPT1; coumarin 8-geranyltransferase [EC:2.5.1.138]
    2.5.1.139 umbelliferone 6-dimethylallyltransferase
      K21588 PT; umbelliferone 6-dimethylallyltransferase [EC:2.5.1.139]
    2.5.1.140 N-(2-amino-2-carboxyethyl)-L-glutamate synthase
      K21949 sbnA; N-(2-amino-2-carboxyethyl)-L-glutamate synthase [EC:2.5.1.140]
    2.5.1.141 heme o synthase
      K02257 COX10, ctaB, cyoE; heme o synthase [EC:2.5.1.141]
    2.5.1.142 nerylneryl diphosphate synthase
      K22423 CPT2; nerylneryl diphosphate synthase [EC:2.5.1.142]
    2.5.1.143 pyridinium-3,5-biscarboxylic acid mononucleotide synthase
      K06898 larB; pyridinium-3,5-biscarboxylic acid mononucleotide synthase [EC:2.5.1.143]
    2.5.1.144 S-sulfo-L-cysteine synthase (O-acetyl-L-serine-dependent)
      K12339 cysM; S-sulfo-L-cysteine synthase (O-acetyl-L-serine-dependent) [EC:2.5.1.144]
      K22846 CS26; S-sulfo-L-cysteine synthase (O-acetyl-L-serine-dependent) [EC:2.5.1.144]
    2.5.1.145 phosphatidylglycerol---prolipoprotein diacylglyceryl transferase
      K13292 lgt, umpA; phosphatidylglycerol---prolipoprotein diacylglyceryl transferase [EC:2.5.1.145]
    2.5.1.146 3-geranyl-3-[(Z)-2-isocyanoethenyl]indole synthase
      K22841 famD2; 3-geranyl-3-[(Z)-2-isocyanoethenyl]indole synthase [EC:2.5.1.146]
    2.5.1.147 5-amino-6-(D-ribitylamino)uracil---L-tyrosine 4-hydroxyphenyl transferase
      K11779 fbiC; FO synthase [EC:2.5.1.147 4.3.1.32]
      K11781 cofH; 5-amino-6-(D-ribitylamino)uracil---L-tyrosine 4-hydroxyphenyl transferase [EC:2.5.1.147]
    2.5.1.148 lycopaoctaene synthase
      K23152 LOS; lycopaoctaene synthase [EC:2.5.1.148]
    2.5.1.149 lycopene elongase/hydratase (flavuxanthin-forming)
      K23155 crtEb; lycopene elongase/hydratase (flavuxanthin-forming) [EC:2.5.1.149]
    2.5.1.150 lycopene elongase/hydratase (dihydrobisanhydrobacterioruberin-forming)
      K20616 lyeJ; lycopene elongase/hydratase (dihydrobisanhydrobacterioruberin-forming) [EC:2.5.1.150]
    2.5.1.151 alkylcobalamin dealkylase
      K14618 MMACHC; cyanocobalamin reductase (cyanide-eliminating) / alkylcobalamin dealkylase [EC:1.16.1.6 2.5.1.151]
    2.5.1.152 D-histidine 2-aminobutanoyltransferase
      K23120 cntL; histidine 2-aminobutanoyltransferase [EC:2.5.1.152 2.5.1.162]
    2.5.1.153 adenosine tuberculosinyltransferase
      K15911 E2.5.1.153; adenosine tuberculosinyltransferase [EC:2.5.1.153]
    2.5.1.154 corrinoid adenosyltransferase EutT
      K04032 eutT; ethanolamine utilization cobalamin adenosyltransferase [EC:2.5.1.154]
    2.5.1.155 phosphoglycerol geranylfarnesyltransferase
      K25920 E2.5.1.155; phosphoglycerol geranylfarnesyltransferase [EC:2.5.1.155]
    2.5.1.156 geranylfarnesylglycerol-phosphate geranylfarnesyltransferase
      K25921 E2.5.1.156; geranylfarnesylglycerol-phosphate geranylfarnesyltransferase [EC:2.5.1.156]
    2.5.1.157 rRNA small subunit aminocarboxypropyltransferase
      K09140 TSR3; rRNA small subunit aminocarboxypropyltransferase [EC:2.5.1.157]
    2.5.1.158 hexaprenyl diphosphate synthase (prenyl-diphosphate specific)
      K27606 K27606; hexaprenyl diphosphate synthase / talaropentaene synthase [EC:2.5.1.158 4.2.3.220]
      K27607 K27607; hexaprenyl diphosphate synthase / macrophomene synthase [EC:2.5.1.158 4.2.3.221]
    2.5.1.159 hapalindole G dimethylallyltransferase
      K27490 ambP3; hapalindole G dimethylallyltransferase [EC:2.5.1.159]
    2.5.1.160 plant cystathionine gamma-synthase
      K27857 CGS1; plant cystathionine gamma-synthase [EC:2.5.1.160]
    2.5.1.161 S-adenosyl-L-methionine:NAD+ aminocarboxypropyltransferase
      K27980 sbzP; S-adenosyl-L-methionine:NAD+ aminocarboxypropyltransferase [EC:2.5.1.161]
    2.5.1.162 L-histidine 2-aminobutanoyltransferase
      K23120 cntL; histidine 2-aminobutanoyltransferase [EC:2.5.1.152 2.5.1.162]
2.6 Transferring nitrogenous groups
  2.6.1 Transaminases
    2.6.1.1 aspartate transaminase
      K00811 ASP5; aspartate aminotransferase, chloroplastic [EC:2.6.1.1]
      K00812 aspB; aspartate aminotransferase [EC:2.6.1.1]
      K00813 aspC; aspartate aminotransferase [EC:2.6.1.1]
      K11358 yhdR; aspartate aminotransferase [EC:2.6.1.1]
      K14454 GOT1, AAT2; aspartate aminotransferase, cytoplasmic [EC:2.6.1.1]
      K14455 GOT2; aspartate aminotransferase, mitochondrial [EC:2.6.1.1]
      K15849 PAT, AAT; bifunctional aspartate aminotransferase and glutamate/aspartate-prephenate aminotransferase [EC:2.6.1.1 2.6.1.78 2.6.1.79]
    2.6.1.2 alanine transaminase
      K00814 GPT, ALT; alanine transaminase [EC:2.6.1.2]
      K14260 alaA; alanine-synthesizing transaminase [EC:2.6.1.66 2.6.1.2]
      K14272 GGAT; glutamate--glyoxylate aminotransferase [EC:2.6.1.4 2.6.1.2 2.6.1.44]
    2.6.1.3 cysteine transaminase
      K23885 CISD1; cysteine transaminase [EC:2.6.1.3]
    2.6.1.4 glycine transaminase
      K14272 GGAT; glutamate--glyoxylate aminotransferase [EC:2.6.1.4 2.6.1.2 2.6.1.44]
    2.6.1.5 tyrosine transaminase
      K00815 TAT; tyrosine aminotransferase [EC:2.6.1.5]
      K00838 ARO8; aromatic amino acid aminotransferase I / 2-aminoadipate transaminase [EC:2.6.1.57 2.6.1.39 2.6.1.27 2.6.1.5]
    2.6.1.6 leucine transaminase
    2.6.1.7 kynurenine---oxoglutarate transaminase
      K00816 CCBL; kynurenine---oxoglutarate transaminase / cysteine-S-conjugate beta-lyase / glutamine---phenylpyruvate transaminase [EC:2.6.1.7 4.4.1.13 2.6.1.64]
      K00825 AADAT, KAT2; kynurenine/2-aminoadipate aminotransferase [EC:2.6.1.7 2.6.1.39]
      K14264 BNA3; kynurenine aminotransferase [EC:2.6.1.7]
    2.6.1.9 histidinol-phosphate transaminase
      K00817 hisC; histidinol-phosphate aminotransferase [EC:2.6.1.9]
    2.6.1.11 acetylornithine transaminase
      K00818 E2.6.1.11, argD; acetylornithine aminotransferase [EC:2.6.1.11]
      K00821 argD; acetylornithine/N-succinyldiaminopimelate aminotransferase [EC:2.6.1.11 2.6.1.17]
    2.6.1.12 alanine---oxo-acid transaminase
    2.6.1.13 ornithine aminotransferase
      K00819 rocD, OAT; ornithine--oxo-acid transaminase [EC:2.6.1.13]
    2.6.1.14 asparagine---oxo-acid transaminase
      K22457 E2.6.1.14; asparagine---oxo-acid transaminase [EC:2.6.1.14]
    2.6.1.15 glutamine---pyruvate transaminase
    2.6.1.16 glutamine---fructose-6-phosphate transaminase (isomerizing)
      K00820 glmS, GFPT; glutamine---fructose-6-phosphate transaminase (isomerizing) [EC:2.6.1.16]
    2.6.1.17 succinyldiaminopimelate transaminase
      K00821 argD; acetylornithine/N-succinyldiaminopimelate aminotransferase [EC:2.6.1.11 2.6.1.17]
      K14267 dapC; N-succinyldiaminopimelate aminotransferase [EC:2.6.1.17]
    2.6.1.18 beta-alanine---pyruvate transaminase
      K00822 E2.6.1.18; beta-alanine--pyruvate transaminase [EC:2.6.1.18]
    2.6.1.19 4-aminobutyrate---2-oxoglutarate transaminase
      K00823 puuE; 4-aminobutyrate aminotransferase [EC:2.6.1.19]
      K07250 gabT; 4-aminobutyrate aminotransferase / (S)-3-amino-2-methylpropionate transaminase / 5-aminovalerate transaminase [EC:2.6.1.19 2.6.1.22 2.6.1.48]
      K13524 ABAT; 4-aminobutyrate aminotransferase / (S)-3-amino-2-methylpropionate transaminase [EC:2.6.1.19 2.6.1.22]
      K14268 davT, gabT; 5-aminovalerate/4-aminobutyrate aminotransferase [EC:2.6.1.48 2.6.1.19]
    2.6.1.21 D-amino-acid transaminase
      K00824 dat; D-alanine transaminase [EC:2.6.1.21]
    2.6.1.22 (S)-3-amino-2-methylpropionate transaminase
      K07250 gabT; 4-aminobutyrate aminotransferase / (S)-3-amino-2-methylpropionate transaminase / 5-aminovalerate transaminase [EC:2.6.1.19 2.6.1.22 2.6.1.48]
      K13524 ABAT; 4-aminobutyrate aminotransferase / (S)-3-amino-2-methylpropionate transaminase [EC:2.6.1.19 2.6.1.22]
    2.6.1.23 4-hydroxyglutamate transaminase
    2.6.1.24 diiodotyrosine transaminase
    2.6.1.26 thyroid-hormone transaminase
    2.6.1.27 tryptophan transaminase
      K00838 ARO8; aromatic amino acid aminotransferase I / 2-aminoadipate transaminase [EC:2.6.1.57 2.6.1.39 2.6.1.27 2.6.1.5]
      K14265 Tam1; tryptophan aminotransferase [EC:2.6.1.27]
    2.6.1.28 tryptophan---phenylpyruvate transaminase
      K05821 ARO9; aromatic amino acid aminotransferase II [EC:2.6.1.58 2.6.1.28]
    2.6.1.29 diamine transaminase
    2.6.1.30 pyridoxamine---pyruvate transaminase
      K18608 ppaT; pyridoxamine---pyruvate transaminase [EC:2.6.1.30]
    2.6.1.31 pyridoxamine---oxaloacetate transaminase
    2.6.1.32 valine---3-methyl-2-oxovalerate transaminase
    2.6.1.33 dTDP-4-amino-4,6-dideoxy-D-glucose transaminase
      K13308 desI, eryCIV; dTDP-4-amino-4,6-dideoxy-D-glucose transaminase [EC:2.6.1.33]
      K20428 acbV; dTDP-4-amino-4,6-dideoxy-D-glucose transaminase [EC:2.6.1.33]
      K20429 vioA; dTDP-4-amino-4,6-dideoxy-D-glucose transaminase [EC:2.6.1.33]
      K21328 calS13, atmS13; dTDP-4-amino-4,6-dideoxy-D-glucose/dTDP-4-amino-2,4-dideoxy-beta-L-xylose transaminase [EC:2.6.1.33 2.6.1.-]
    2.6.1.34 UDP-N-acetylbacillosamine transaminase
      K15910 pglE; UDP-N-acetylbacillosamine transaminase [EC:2.6.1.34]
      K24280 elg2, lea2; UDP-4-amino-4,6-dideoxy-N-acetyl-beta-L-idosamine transaminase / UDP-N-acetylbacillosamine transaminase [EC:2.6.1.- 2.6.1.34]
    2.6.1.35 glycine---oxaloacetate transaminase
      K28179 bhcA; glycine---oxaloacetate transaminase [EC:2.6.1.35]
    2.6.1.36 L-lysine 6-transaminase
      K03918 lat; L-lysine 6-transaminase [EC:2.6.1.36]
    2.6.1.37 2-aminoethylphosphonate---pyruvate transaminase
      K03430 phnW; 2-aminoethylphosphonate-pyruvate transaminase [EC:2.6.1.37]
    2.6.1.38 histidine transaminase
    2.6.1.39 2-aminoadipate transaminase
      K00825 AADAT, KAT2; kynurenine/2-aminoadipate aminotransferase [EC:2.6.1.7 2.6.1.39]
      K00838 ARO8; aromatic amino acid aminotransferase I / 2-aminoadipate transaminase [EC:2.6.1.57 2.6.1.39 2.6.1.27 2.6.1.5]
      K26062 K26062; 2-aminoadipate transaminase [EC:2.6.1.39]
    2.6.1.40 (R)-3-amino-2-methylpropionate---pyruvate transaminase
      K00827 AGXT2; alanine-glyoxylate transaminase / (R)-3-amino-2-methylpropionate-pyruvate transaminase [EC:2.6.1.44 2.6.1.40]
    2.6.1.41 D-methionine---pyruvate transaminase
    2.6.1.42 branched-chain-amino-acid transaminase
      K00826 E2.6.1.42, ilvE; branched-chain amino acid aminotransferase [EC:2.6.1.42]
    2.6.1.43 aminolevulinate transaminase
    2.6.1.44 alanine---glyoxylate transaminase
      K00827 AGXT2; alanine-glyoxylate transaminase / (R)-3-amino-2-methylpropionate-pyruvate transaminase [EC:2.6.1.44 2.6.1.40]
      K00830 AGXT; alanine-glyoxylate transaminase / serine-glyoxylate transaminase / serine-pyruvate transaminase [EC:2.6.1.44 2.6.1.45 2.6.1.51]
      K14272 GGAT; glutamate--glyoxylate aminotransferase [EC:2.6.1.4 2.6.1.2 2.6.1.44]
    2.6.1.45 serine---glyoxylate transaminase
      K00830 AGXT; alanine-glyoxylate transaminase / serine-glyoxylate transaminase / serine-pyruvate transaminase [EC:2.6.1.44 2.6.1.45 2.6.1.51]
    2.6.1.46 diaminobutyrate---pyruvate transaminase
    2.6.1.47 alanine---oxomalonate transaminase
    2.6.1.48 5-aminovalerate transaminase
      K07250 gabT; 4-aminobutyrate aminotransferase / (S)-3-amino-2-methylpropionate transaminase / 5-aminovalerate transaminase [EC:2.6.1.19 2.6.1.22 2.6.1.48]
      K14268 davT, gabT; 5-aminovalerate/4-aminobutyrate aminotransferase [EC:2.6.1.48 2.6.1.19]
    2.6.1.49 dihydroxyphenylalanine transaminase
    2.6.1.50 glutamine---scyllo-inositol transaminase
      K05957 stsC; L-glutamine:scyllo-inosose aminotransferase [EC:2.6.1.50]
    2.6.1.51 serine---pyruvate transaminase
      K00830 AGXT; alanine-glyoxylate transaminase / serine-glyoxylate transaminase / serine-pyruvate transaminase [EC:2.6.1.44 2.6.1.45 2.6.1.51]
      K13290 K13290; serine---pyruvate transaminase [EC:2.6.1.51]
    2.6.1.52 phosphoserine transaminase
      K00831 serC, PSAT1; phosphoserine aminotransferase [EC:2.6.1.52]
      K28205 E2.6.1.52; phosphoserine transaminase [EC:2.6.1.52]
    2.6.1.54 pyridoxamine-phosphate transaminase
    2.6.1.55 taurine---2-oxoglutarate transaminase
      K15372 toa; taurine---2-oxoglutarate transaminase [EC:2.6.1.55]
    2.6.1.56 1D-1-guanidino-3-amino-1,3-dideoxy-scyllo-inositol transaminase
    2.6.1.57 aromatic-amino-acid transaminase
      K00832 tyrB; aromatic-amino-acid transaminase [EC:2.6.1.57]
      K00838 ARO8; aromatic amino acid aminotransferase I / 2-aminoadipate transaminase [EC:2.6.1.57 2.6.1.39 2.6.1.27 2.6.1.5]
    2.6.1.58 phenylalanine(histidine) transaminase
      K05821 ARO9; aromatic amino acid aminotransferase II [EC:2.6.1.58 2.6.1.28]
    2.6.1.59 dTDP-4-amino-4,6-dideoxygalactose transaminase
      K02805 wecE, rffA; dTDP-4-amino-4,6-dideoxygalactose transaminase [EC:2.6.1.59]
    2.6.1.60 aromatic-amino-acid---glyoxylate transaminase
    2.6.1.62 adenosylmethionine---8-amino-7-oxononanoate transaminase
      K00833 bioA; adenosylmethionine---8-amino-7-oxononanoate aminotransferase [EC:2.6.1.62]
    2.6.1.63 kynurenine---glyoxylate transaminase
    2.6.1.64 glutamine---phenylpyruvate transaminase
      K00816 CCBL; kynurenine---oxoglutarate transaminase / cysteine-S-conjugate beta-lyase / glutamine---phenylpyruvate transaminase [EC:2.6.1.7 4.4.1.13 2.6.1.64]
    2.6.1.65 N6-acetyl-beta-lysine transaminase
    2.6.1.66 valine---pyruvate transaminase
      K00835 avtA; valine--pyruvate aminotransferase [EC:2.6.1.66]
      K14260 alaA; alanine-synthesizing transaminase [EC:2.6.1.66 2.6.1.2]
    2.6.1.67 2-aminohexanoate transaminase
    2.6.1.70 aspartate---phenylpyruvate transaminase
    2.6.1.71 lysine---pyruvate 6-transaminase
    2.6.1.72 D-4-hydroxyphenylglycine transaminase
    2.6.1.73 methionine---glyoxylate transaminase
    2.6.1.74 cephalosporin-C transaminase
    2.6.1.75 cysteine-conjugate transaminase
    2.6.1.76 diaminobutyrate---2-oxoglutarate transaminase
      K00836 ectB, dat; diaminobutyrate-2-oxoglutarate transaminase [EC:2.6.1.76]
      K15785 doeD; L-2,4-diaminobutyrate transaminase [EC:2.6.1.76]
    2.6.1.77 taurine---pyruvate aminotransferase
      K03851 tpa; taurine-pyruvate aminotransferase [EC:2.6.1.77]
    2.6.1.78 aspartate---prephenate aminotransferase
      K15849 PAT, AAT; bifunctional aspartate aminotransferase and glutamate/aspartate-prephenate aminotransferase [EC:2.6.1.1 2.6.1.78 2.6.1.79]
    2.6.1.79 glutamate---prephenate aminotransferase
      K15849 PAT, AAT; bifunctional aspartate aminotransferase and glutamate/aspartate-prephenate aminotransferase [EC:2.6.1.1 2.6.1.78 2.6.1.79]
    2.6.1.80 nicotianamine aminotransferase
      K14271 NAAT; nicotianamine aminotransferase [EC:2.6.1.80]
    2.6.1.81 succinylornithine transaminase
      K00840 astC; succinylornithine aminotransferase [EC:2.6.1.81]
    2.6.1.82 putrescine---2-oxoglutarate transaminase
      K09251 patA; putrescine aminotransferase [EC:2.6.1.82]
    2.6.1.83 LL-diaminopimelate aminotransferase
      K10206 E2.6.1.83; LL-diaminopimelate aminotransferase [EC:2.6.1.83]
    2.6.1.84 arginine---pyruvate transaminase
      K12252 aruH; arginine:pyruvate transaminase [EC:2.6.1.84]
    2.6.1.85 aminodeoxychorismate synthase
      K01664 pabA; para-aminobenzoate synthetase component II [EC:2.6.1.85]
      K01665 pabB; para-aminobenzoate synthetase component I [EC:2.6.1.85]
      K03342 pabBC; para-aminobenzoate synthetase / 4-amino-4-deoxychorismate lyase [EC:2.6.1.85 4.1.3.38]
      K13950 pabAB; para-aminobenzoate synthetase [EC:2.6.1.85]
    2.6.1.86 2-amino-4-deoxychorismate synthase
      K13063 phzE; 2-amino-4-deoxychorismate synthase [EC:2.6.1.86]
      K20159 sgcD; 2-amino-4-deoxychorismate synthase [EC:2.6.1.86]
      K21175 sgcD1; 2-amino-4-deoxychorismate synthase, glutamine amidotransferase component [EC:2.6.1.86]
    2.6.1.87 UDP-4-amino-4-deoxy-L-arabinose aminotransferase
      K07806 arnB, pmrH; UDP-4-amino-4-deoxy-L-arabinose-oxoglutarate aminotransferase [EC:2.6.1.87]
    2.6.1.88 methionine transaminase
      K14287 ybdL; methionine transaminase [EC:2.6.1.88]
      K21346 BCAT4; methionine transaminase [EC:2.6.1.88]
    2.6.1.89 dTDP-3-amino-3,6-dideoxy-alpha-D-glucopyranose transaminase
      K19854 tylB; dTDP-3-amino-3,6-dideoxy-alpha-D-glucopyranose transaminase [EC:2.6.1.89]
      K24250 qdtB; dTDP-3-amino-3,6-dideoxy-alpha-D-glucopyranose transaminase [EC:2.6.1.89]
    2.6.1.90 dTDP-3-amino-3,6-dideoxy-alpha-D-galactopyranose transaminase
      K20680 fdtB; dTDP-3-amino-3,6-dideoxy-alpha-D-galactopyranose transaminase [EC:2.6.1.90]
    2.6.1.92 UDP-4-amino-4,6-dideoxy-N-acetyl-beta-L-altrosamine transaminase
      K15895 pseC; UDP-4-amino-4,6-dideoxy-L-N-acetyl-beta-L-altrosamine transaminase [EC:2.6.1.92]
      K25626 aatB, pat, wcfR; UDP-4-amino-4,6-dideoxy-N-acetyl-beta-L-altrosamine / UDP-2-acetamido-4-dehydro-2,6-dideoxyglucose transaminase [EC:2.6.1.92 2.6.1.-]
    2.6.1.93 neamine transaminase
      K13553 btrB; neamine transaminase [EC:2.6.1.93]
      K20567 neoN; neamine transaminase / neomycin C transaminase [EC:2.6.1.93 2.6.1.95]
      K20568 kacL; neamine transaminase / 2'-deamino-2'-hydroxyneamine transaminase [EC:2.6.1.93 2.6.1.94]
    2.6.1.94 2'-deamino-2'-hydroxyneamine transaminase
